MNXR168507: reaction in the MetaNetX namespace

Reaction: 1-heptadecanoyl-sn-glycero-3-phosphate + tetradecanoyl-CoA = 1-heptadecanoyl-2-tetradecanoyl-sn-glycero-3-phosphate + CoA
Mass and charge balanced.
Compounds:
- 1-heptadecanoyl-sn-glycero-3-phosphate (MNXM1103745; chebi:74554), C20H39O7P, charge -2, SMILES CCCCCCCCCCCCCCCCC(=O)OC[C@@H](O)COP(=O)([O-])[O-]
- tetradecanoyl-CoA (MNXM1104283; chebi:57385), C35H58N7O17P3S, charge -4, SMILES CCCCCCCCCCCCCC(=O)SCCNC(=O)CCNC(=O)[C@H](O)C(C)(C)COP(=O)([O-])OP(=O)([O-])OC[C@H]1O[C@@H](N2C=NC3=C2N=CN=C3N)[C@H](O)[C@@H]1OP(=O)([O-])[O-]
- 1-heptadecanoyl-2-tetradecanoyl-sn-glycero-3-phosphate (MNXM66531; chebi:84428), C34H65O8P, charge -2, SMILES CCCCCCCCCCCCCCCCC(=O)OC[C@H](COP(=O)([O-])[O-])OC(=O)CCCCCCCCCCCCC
- CoA (MNXM727276; chebi:57287), C21H32N7O16P3S, charge -4, SMILES CC(C)(COP(=O)([O-])OP(=O)([O-])OC[C@H]1O[C@@H](N2C=NC3=C2N=CN=C3N)[C@H](O)[C@@H]1OP(=O)([O-])[O-])[C@@H](O)C(=O)NCCC(=O)NCCS

The same reaction in each source database:
- Rhea 44388: 1-heptadecanoyl-sn-glycero-3-phosphate + tetradecanoyl-CoA = 1-heptadecanoyl-2-tetradecanoyl-sn-glycero-3-phosphate + CoA
